STE5, Ste5p (Saccharomyces cerevisiae S288c)
============================================

Lipid-related gene in the LIPID MAPS Proteome Database (LMP007439). Gene ID 851680. UniProt P32917.

Synonyms: HMD3; NUL3
Alternate names: Ste5p
Function: Component of the pheromone signal transduction pathway. It mediates pheromone signals acting between STE20 and STE11. It is absolutely required for pheromone-induced transcription of FUS1. May play a role in cell-cycle arrest in response to pheromone.
Ptm: May be regulated at the phosphorylation level, and by the mating type of the cell and depends on an intact pheromone- response pathway. {ECO:0000269 PubMed:17330950}.
Similarity: To yeast FAR1. {ECO:0000305}.
Subcellular Location: Cytoplasm.
KEGG pathways: MAPK signaling pathway - yeast
GO function: MAP-kinase scaffold activity (IPI); phosphatidylinositol-4,5-bisphosphate binding (IDA); zinc ion binding (IEA)
GO process: invasive growth in response to glucose limitation (IMP); negative regulation of MAPK cascade (IMP); pheromone-dependent signal transduction involved in conjugation with cellular fusion (IDA); positive regulation of protein phosphorylation (IDA); positive regulation of signal transduction (IPI); regulation of transposition, RNA-mediated (IMP)
GO component: cytoplasm (IDA); mating projection tip (IDA); nucleus (IDA); plasma membrane (IDA)
Domains: Protein Ste5, Fus3-binding; Scaffold protein Ste5, Fus5-binding domain; Zinc finger, RING-type